Neurokinin A
Homo sapiens, Comparative Toxicogenomics Database, MeSH D015288

Neurokinin A binds to protein:
- TACR2 (PMID 15925360)
